Equation: hydrogencarbonate + NH4(+) + 2 ATP = carbamoyl phosphate + 2 ADP + phosphate + 2 H(+)
Participants:
- hydrogencarbonate: CHEBI:17544; formula CHO3, charge -1; SMILES O=C([O-])O
- NH4(+) [ammonium]: CHEBI:28938; formula H4N, charge 1; SMILES [NH4+]
- 2 x ATP [ATP(4−)]: CHEBI:30616; formula C10H12N5O13P3, charge -4; SMILES Nc1ncnc2c1ncn2[C@@H]1O[C@H](COP(=O)([O-])OP(=O)([O-])OP(=O)([O-])[O-])[C@@H](O)[C@H]1O
- carbamoyl phosphate [carbamoyl phosphate(2−)]: CHEBI:58228; formula CH2NO5P, charge -2; SMILES NC(=O)OP(=O)([O-])[O-]
- phosphate [hydrogenphosphate]: CHEBI:43474; formula HO4P, charge -2; SMILES O=P([O-])([O-])O
- 2 x ADP [ADP(3−)]: CHEBI:456216; formula C10H12N5O10P2, charge -3; SMILES Nc1ncnc2c1ncn2[C@@H]1O[C@H](COP(=O)([O-])OP(=O)([O-])[O-])[C@@H](O)[C@H]1O
- 2 x H(+) [hydron]: CHEBI:15378; formula H, charge 1; SMILES [H+]
Reaction SMILES (left to right): O=C([O-])O.[H][N+]([H])([H])[H].NC1=NC=NC2=C1N=CN2[C@@H]1O[C@H](COP(=O)([O-])OP(=O)([O-])OP(=O)([O-])[O-])[C@@H](O)[C@H]1O.NC1=NC=NC2=C1N=CN2[C@@H]1O[C@H](COP(=O)([O-])OP(=O)([O-])OP(=O)([O-])[O-])[C@@H](O)[C@H]1O>>NC(=O)OP(=O)([O-])[O-].NC1=NC=NC2=C1N=CN2[C@@H]1O[C@H](COP(=O)([O-])OP(=O)([O-])[O-])[C@@H](O)[C@H]1O.NC1=NC=NC2=C1N=CN2[C@@H]1O[C@H](COP(=O)([O-])OP(=O)([O-])[O-])[C@@H](O)[C@H]1O.O=P([O-])([O-])O.[H+].[H+]
Status: approved, chemically balanced.

Enzymes curated in Swiss-Prot (270 proteins, 257 organisms):
- Escherichia coli (strain K12): carB (P00968; experimental; PMID:4944634)
- Homo sapiens (Human): CAD (P27708; by similarity); CPS1 (P31327; experimental; PMID:23649895, PMID:24813853)
- Methanobrevibacter smithii (strain ATCC 35061 / DSM 861 / OCM 144 / PS): Msm_0361 (A5UK38; physiological direction left-to-right; experimental; PMID:23107800); carB (A5UKG5; by sequence model)
- Neurospora crassa (strain ATCC 24698 / 74-OR23-1A / CBS 708.71 / DSM 1257 / FGSC 987): pyr-3 (Q7S8A6; experimental; PMID:189179, PMID:5432004); arg-3 (Q7SH52; experimental; PMID:5857367, PMID:6243618)
- Rattus norvegicus (Rat): Cps1 (P07756; experimental; PMID:19754428)
- Saccharomyces cerevisiae (strain ATCC 204508 / S288c) (Baker's yeast): CPA2 (P03965; experimental; PMID:206535, PMID:206652, PMID:5856369); URA2 (P07259; experimental; PMID:237624, PMID:3281587, PMID:5856369)
- Acidobacterium capsulatum (strain ATCC 51196 / DSM 11244 / BCRC 80197 / JCM 7670 / NBRC 15755 / NCIMB 13165 / 161): carB (C1F1S6; by sequence model)
- Agathobacter rectalis (strain ATCC 33656 / DSM 3377 / JCM 17463 / KCTC 5835 / VPI 0990) (Eubacterium rectale): carB (C4ZEK2; by sequence model)
- Agrobacterium fabrum (strain C58 / ATCC 33970) (Agrobacterium tumefaciens (strain C58)): carB (Q8UDE9; by sequence model)
- Aquarana catesbeiana (American bullfrog) (Rana catesbeiana): (Q91293; by similarity)
- Aquifex aeolicus (strain VF5): carB2 (O67233; by similarity); carB1 (O67869; by similarity)
- Arabidopsis thaliana (Mouse-ear cress): CARB (Q42601; by similarity)
- Archaeoglobus fulgidus (strain ATCC 49558 / DSM 4304 / JCM 9628 / NBRC 100126 / VC-16): carB (O28994; by sequence model)
- Arthrobacter sp. (strain FB24): carB (A0JX72; by sequence model)
- Aspergillus nidulans (strain FGSC A4 / ATCC 38163 / CBS 112.46 / NRRL 194 / M139) (Emericella nidulans): pyrABCN (O93937; by similarity)
- Bacillus anthracis: carB (Q81WF2; by sequence model)
- Bacillus anthracis (strain A0248): carB (C3P656; by sequence model)
- Bacillus anthracis (strain CDC 684 / NRRL 3495): carB (C3L740; by sequence model)
- Bacillus caldolyticus: carB (P46537; by sequence model)
- Bacillus cereus (strain 03BB102): carB (C1EPQ0; by sequence model)
- Bacillus cereus (strain AH187): carB (B7HLM0; by sequence model)
- Bacillus cereus (strain AH820): carB (B7JJX3; by sequence model)
- Bacillus cereus (strain ATCC 10987 / NRS 248): carB (Q732I3; by sequence model)
- Bacillus cereus (strain ATCC 14579 / DSM 31 / CCUG 7414 / JCM 2152 / NBRC 15305 / NCIMB 9373 / NCTC 2599 / NRRL B-3711): carB (Q819S3; by sequence model)
- Bacillus cereus (strain B4264): carB (B7H6M2; by sequence model)
- Bacillus cereus (strain G9842): carB (B7IUP6; by sequence model)
- Bacillus cereus (strain Q1): carB (B9IVW3; by sequence model)
- Bacillus cereus (strain ZK / E33L): carB (Q636E0; by sequence model)
- Bacillus cytotoxicus (strain DSM 22905 / CIP 110041 / 391-98 / NVH 391-98): carB (A7GRL1; by sequence model)
- Bacillus mycoides (strain KBAB4) (Bacillus weihenstephanensis): carB (A9VTC6; by sequence model)
- Bacillus subtilis (strain 168): carB (P18185; by sequence model); pyrAB (P25994; by sequence model)
- Bacillus thuringiensis (strain Al Hakam): carB (A0RHQ8; by sequence model)
- Bacillus thuringiensis subsp. konkukian (strain 97-27): carB (Q6HES8; by sequence model)
- Beutenbergia cavernae (strain ATCC BAA-8 / DSM 12333 / CCUG 43141 / JCM 11478 / NBRC 16432 / NCIMB 13614 / HKI 0122): carB (C5C687; by sequence model)
- Bifidobacterium adolescentis (strain ATCC 15703 / DSM 20083 / NCTC 11814 / E194a): carB (A1A0T4; by sequence model)
- Bifidobacterium animalis subsp. lactis (strain AD011): carB (B8DTW3; by sequence model)
- Bifidobacterium longum (strain DJO10A): carB (B3DQ32; by sequence model)
- Bifidobacterium longum (strain NCC 2705): carB (Q8G815; by sequence model)
- Bifidobacterium longum subsp. infantis (strain ATCC 15697 / DSM 20088 / JCM 1222 / NCTC 11817 / S12): carB (B7GPW2; by sequence model)
- Brucella melitensis biotype 1 (strain ATCC 23456 / CCUG 17765 / NCTC 10094 / 16M): carB (Q8YIC2; by sequence model)
- Brucella suis biovar 1 (strain 1330): carB (Q8FZJ3; by sequence model)
- Buchnera aphidicola subsp. Acyrthosiphon pisum (strain APS) (Acyrthosiphon pisum symbiotic bacterium): carB (P57244; by sequence model)
- Buchnera aphidicola subsp. Baizongia pistaciae (strain Bp): carB (P59448; by sequence model)
- Buchnera aphidicola subsp. Schizaphis graminum (strain Sg): carB (Q8K9Z7; by sequence model)
- Caenorhabditis elegans: pyr-1 (Q18990; by similarity)
- Caldanaerobacter subterraneus subsp. tengcongensis (strain DSM 15242 / JCM 11007 / NBRC 100824 / MB4) (Thermoanaerobacter tengcongensis): carB (Q8RBK0; by sequence model)
- Campylobacter jejuni subsp. jejuni serotype O:2 (strain ATCC 700819 / NCTC 11168): carB (Q9PIL7; by sequence model)
- Caulobacter vibrioides (strain ATCC 19089 / CIP 103742 / CB 15) (Caulobacter crescentus): carB (Q9A4D6; by sequence model)
- Clavibacter michiganensis subsp. michiganensis (strain NCPPB 382): carB (A5CRX5; by sequence model)
- Clavibacter sepedonicus (Clavibacter michiganensis subsp. sepedonicus): carB (B0REV9; by sequence model)
- Clostridium acetobutylicum (strain ATCC 824 / DSM 792 / JCM 1419 / IAM 19013 / LMG 5710 / NBRC 13948 / NRRL B-527 / VKM B-1787 / 2291 / W): carB (Q97FT3; by sequence model)
- Clostridium beijerinckii (strain ATCC 51743 / NCIMB 8052) (Clostridium acetobutylicum): carB (A6LPD9; by sequence model)
- Clostridium botulinum (strain Alaska E43 / Type E3): carB (B2UX86; by sequence model)
- Clostridium botulinum (strain Eklund 17B / Type B): carB (B2THH3; by sequence model)
- Clostridium botulinum (strain Kyoto / Type A2): carB (C1FNY3; by sequence model)
- Clostridium botulinum (strain Langeland / NCTC 10281 / Type F): carB (A7GE89; by sequence model)
- Clostridium botulinum (strain Loch Maree / Type A3): carB (B1KT07; by sequence model)
- Clostridium perfringens (strain 13 / Type A): carB (Q8XHB3; by sequence model)
- Clostridium perfringens (strain ATCC 13124 / DSM 756 / JCM 1290 / NCIMB 6125 / NCTC 8237 / Type A): carB (Q0TM79; by sequence model)
- Clostridium perfringens (strain SM101 / Type A): carB (Q0SPY4; by sequence model)
- Corynebacterium efficiens (strain DSM 44549 / YS-314 / AJ 12310 / JCM 11189 / NBRC 100395): carB (Q8FT42; by sequence model)
- Corynebacterium glutamicum (strain ATCC 13032 / DSM 20300 / JCM 1318 / BCRC 11384 / CCUG 27702 / LMG 3730 / NBRC 12168 / NCIMB 10025 / NRRL B-2784 / 534): carB (P58939; by sequence model)
- Cutaneotrichosporon cutaneum (Yeast) (Trichosporon cutaneum): argA (P46056; by similarity)
- Cutibacterium acnes (strain DSM 16379 / KPA171202) (Propionibacterium acnes): carB (Q6A914; by sequence model)
- Deinococcus deserti (strain DSM 17065 / CIP 109153 / LMG 22923 / VCD115): carB (C1CXR4; by sequence model)
- Deinococcus geothermalis (strain DSM 11300 / CIP 105573 / AG-3a): carB (Q1IWM0; by sequence model)
- Deinococcus radiodurans (strain ATCC 13939 / DSM 20539 / JCM 16871 / CCUG 27074 / LMG 4051 / NBRC 15346 / NCIMB 9279 / VKM B-1422 / R1): carB (Q9RWK0; by sequence model)
- Desulforudis audaxviator (strain MP104C): carB (B1I4M8; by sequence model)
- Dictyostelium discoideum (Social amoeba): pyr1-3 (P20054; by similarity)
- Drosophila melanogaster (Fruit fly): r (P05990; by similarity)
- Enterococcus faecalis (strain ATCC 700802 / V583): carB (Q834E2; by sequence model)
- Eremothecium gossypii (strain ATCC 10895 / CBS 109.51 / FGSC 9923 / NRRL Y-1056) (Yeast) (Ashbya gossypii): CPA2 (Q75D66; by similarity)
- Escherichia coli O157:H7: carB (P63737; by sequence model)
- Escherichia coli O6:H1 (strain CFT073 / ATCC 700928 / UPEC): carB (Q8FLB0; by sequence model)
- Exiguobacterium artemiae (strain DSM 17290 / CCUG 55495 / CIP 109462 / JCM 13490 / 255-15) (Exiguobacterium sibiricum): carB (B1YIR9; by sequence model)
- Exiguobacterium sp. (strain ATCC BAA-1283 / AT1b): carB (C4L5W3; by sequence model)
- Fusobacterium nucleatum subsp. nucleatum (strain ATCC 25586 / DSM 15643 / BCRC 10681 / CIP 101130 / JCM 8532 / KCTC 2640 / LMG 13131 / VPI 4355): carB (Q8RG86; by sequence model)
- Gemmatimonas aurantiaca (strain DSM 14586 / JCM 11422 / NBRC 100505 / T-27): carB (C1A4I5; by sequence model)
- Geobacillus stearothermophilus (Bacillus stearothermophilus): pyrAB (O50302; by sequence model); carB (Q9ZB63; by sequence model)
- Haemophilus ducreyi (strain 35000HP / ATCC 700724): carB (Q7VP67; by sequence model)
- Halalkalibacterium halodurans (strain ATCC BAA-125 / DSM 18197 / FERM 7344 / JCM 9153 / C-125) (Bacillus halodurans): carB (Q9K8V7; by sequence model); pyrAB (Q9K9V9; by sequence model)
- Halobacterium salinarum (strain ATCC 700922 / JCM 11081 / NRC-1) (Halobacterium halobium): carB (Q9HP43; by sequence model)
- Halomonas eurihalina: carB (Q8RSS3; by sequence model)
- Halothermothrix orenii (strain H 168 / OCM 544 / DSM 9562): carB (B8D1H3; by sequence model)
- Helicobacter pylori (strain ATCC 700392 / 26695) (Campylobacter pylori): carB (O25577; by sequence model)
- Helicobacter pylori (strain J99 / ATCC 700824) (Campylobacter pylori J99): carB (Q9ZKT2; by sequence model)
- Hyperthermus butylicus (strain DSM 5456 / JCM 9403 / PLM1-5): carB (A2BJL3; by sequence model)
- Kineococcus radiotolerans (strain ATCC BAA-149 / DSM 14245 / SRS30216): carB (A6WCC6; by sequence model)
- Kocuria rhizophila (strain ATCC 9341 / DSM 348 / NBRC 103217 / DC2201): carB (B2GI87; by sequence model)
- Koribacter versatilis (strain Ellin345): carB (Q1IPK2; by sequence model)
- Lachnoclostridium phytofermentans (strain ATCC 700394 / DSM 18823 / ISDg) (Clostridium phytofermentans): carB (A9KI94; by sequence model)
- Lacticaseibacillus casei (strain BL23) (Lactobacillus casei): carB (B3WEF5; by sequence model)
- Lacticaseibacillus paracasei (strain ATCC 334 / BCRC 17002 / CCUG 31169 / CIP 107868 / KCTC 3260 / NRRL B-441) (Lactobacillus paracasei): carB (Q038Z2; by sequence model)
- Lactiplantibacillus plantarum (strain ATCC BAA-793 / NCIMB 8826 / WCFS1) (Lactobacillus plantarum): pyrAB (P77886; by sequence model); carB1 (Q9RLS9; by sequence model)
- Lactobacillus acidophilus (strain ATCC 700396 / NCK56 / N2 / NCFM): carB (Q5FJC0; by sequence model)
- Lactobacillus delbrueckii subsp. bulgaricus (strain ATCC BAA-365 / Lb-18): carB (Q047M8; by sequence model)
- Lactobacillus helveticus (strain DPC 4571): carB (A8YVZ3; by sequence model)
- Lactobacillus johnsonii (strain CNCM I-12250 / La1 / NCC 533): carB (Q74J34; by sequence model)
- Lactococcus lactis subsp. cremoris (strain MG1363): carB (O32771; by sequence model)
- Lactococcus lactis subsp. cremoris (strain SK11): carB (Q02YG5; by sequence model)
- Lactococcus lactis subsp. lactis (strain IL1403) (Streptococcus lactis): carB (Q9CFV2; by sequence model)
- Latilactobacillus sakei subsp. sakei (strain 23K) (Lactobacillus sakei subsp. sakei): carB (Q38X24; by sequence model)
- Leptospira interrogans serogroup Icterohaemorrhagiae serovar Lai (strain 56601): carB (Q8F832; by sequence model)
- Leptospira interrogans serogroup Icterohaemorrhagiae serovar copenhageni (strain Fiocruz L1-130): carB (Q72NF1; by sequence model)
- Leuconostoc citreum (strain KM20): carB (B1MZ74; by sequence model)
- Leuconostoc mesenteroides subsp. mesenteroides (strain ATCC 8293 / DSM 20343 / BCRC 11652 / CCM 1803 / JCM 6124 / NCDO 523 / NBRC 100496 / NCIMB 8023 / NCTC 12954 / NRRL B-1118 / 37Y): carB (Q03WW7; by sequence model)
- Ligilactobacillus salivarius (strain UCC118) (Lactobacillus salivarius): carB (Q1WVA9; by sequence model)
- Limosilactobacillus fermentum (strain NBRC 3956 / LMG 18251) (Lactobacillus fermentum): carB (B2GD06; by sequence model)
- Limosilactobacillus reuteri (strain DSM 20016) (Lactobacillus reuteri): carB (A5VHN6; by sequence model)
- Limosilactobacillus reuteri subsp. reuteri (strain JCM 1112) (Lactobacillus reuteri): carB (B2G564; by sequence model)
- Listeria innocua serovar 6a (strain ATCC BAA-680 / CLIP 11262): carB (Q92AH3; by sequence model)
- Listeria monocytogenes serotype 4a (strain HCC23): carB (B8DDR7; by sequence model)
- Listeria monocytogenes serotype 4b (strain CLIP80459): carB (C1KWD4; by sequence model)
- Listeria monocytogenes serotype 4b (strain F2365): carB (Q71YI1; by sequence model)
- Listeria monocytogenes serovar 1/2a (strain ATCC BAA-679 / EGD-e): carB (Q8Y665; by sequence model)
- Listeria welshimeri serovar 6b (strain ATCC 35897 / DSM 20650 / CCUG 15529 / CIP 8149 / NCTC 11857 / SLCC 5334 / V8): carB (A0AJU0; by sequence model)
- Lysinibacillus sphaericus (strain C3-41): carB (B1HQC1; by sequence model)
- Macrococcoides caseolyticum (strain JCSC5402) (Macrococcus caseolyticus): carB (B9EB69; by sequence model)
- Mesocricetus auratus (Golden hamster): CAD (P08955; by similarity)
- Mesorhizobium japonicum (strain LMG 29417 / CECT 9101 / MAFF 303099) (Mesorhizobium loti (strain MAFF 303099)): carB (Q98I87; by sequence model)
- Methanocaldococcus jannaschii (strain ATCC 43067 / DSM 2661 / JAL-1 / JCM 10045 / NBRC 100440) (Methanococcus jannaschii): carB1 (Q58773; by similarity); carB2 (Q58776; by similarity)
- Methanocorpusculum labreanum (strain ATCC 43576 / DSM 4855 / Z): carB (A2SQ53; by sequence model)
- Methanoculleus marisnigri (strain ATCC 35101 / DSM 1498 / JR1): carB (A3CU73; by sequence model)
- Methanopyrus kandleri (strain AV19 / DSM 6324 / JCM 9639 / NBRC 100938): carB2 (Q8TUT7; by similarity); carB1 (Q8TWX0; by similarity)
- Methanoregula boonei (strain DSM 21154 / JCM 14090 / 6A8): carB (A7I6J1; by sequence model)
- Methanosarcina acetivorans (strain ATCC 35395 / DSM 2834 / JCM 12185 / C2A): carB (Q8TNY4; by sequence model)
- Methanosarcina barkeri: carB (P13258; by sequence model)
- Methanosarcina barkeri (strain Fusaro / DSM 804): carB (Q469Z7; by sequence model)
- Methanosarcina mazei (strain ATCC BAA-159 / DSM 3647 / Goe1 / Go1 / JCM 11833 / OCM 88) (Methanosarcina frisia): carB (P58944; by sequence model)
- Methanosphaerula palustris (strain ATCC BAA-1556 / DSM 19958 / E1-9c): carB (B8GEA3; by sequence model)
- Methanospirillum hungatei JF-1 (strain ATCC 27890 / DSM 864 / NBRC 100397 / JF-1): carB (Q2FLD9; by sequence model)
- Methanothermobacter thermautotrophicus (strain ATCC 29096 / DSM 1053 / JCM 10044 / NBRC 100330 / Delta H) (Methanobacterium thermoautotrophicum): carB (O27077; by sequence model)
- Methanothrix thermoacetophila (strain DSM 6194 / JCM 14653 / NBRC 101360 / PT) (Methanosaeta thermophila): carB (A0B8K9; by sequence model)
- Micrococcus luteus (strain ATCC 4698 / DSM 20030 / JCM 1464 / CCM 169 / CCUG 5858 / IAM 1056 / NBRC 3333 / NCIMB 9278 / NCTC 2665 / VKM Ac-2230) (Micrococcus lysodeikticus): carB (C5CCF1; by sequence model)
- Mus musculus (Mouse): Cad (B2RQC6; by similarity); Cps1 (Q8C196; by similarity)
- Mycobacterium bovis (strain ATCC BAA-935 / AF2122/97): carB (Q7U054; by sequence model)
- Mycobacterium leprae (strain TN): carB (Q9CCR2; by sequence model)
- Mycobacterium sp. (strain JLS): carB (A3PZ65; by sequence model)
- Mycobacterium sp. (strain KMS): carB (A1UFK4; by sequence model)
- Mycobacterium sp. (strain MCS): carB (Q1B9F9; by sequence model)
- Mycobacterium tuberculosis (strain ATCC 25618 / H37Rv): carB (P9WPK3; by sequence model)
- Mycobacterium tuberculosis (strain CDC 1551 / Oshkosh): carB (P9WPK2; by sequence model)
- Mycolicibacterium gilvum (strain PYR-GCK) (Mycobacterium gilvum (strain PYR-GCK)): carB (A4TBY6; by sequence model)
- Mycolicibacterium vanbaalenii (strain DSM 7251 / JCM 13017 / BCRC 16820 / KCTC 9966 / NRRL B-24157 / PYR-1) (Mycobacterium vanbaalenii): carB (A1T8H1; by sequence model)
- Myxococcus xanthus (strain DK1622): carB (Q1D6Y8; by sequence model)
- Natranaerobius thermophilus (strain ATCC BAA-1301 / DSM 18059 / JW/NM-WN-LF): carB (B2A170; by sequence model)
- Neisseria gonorrhoeae: carB (Q59599; by sequence model)
- Neisseria meningitidis serogroup A / serotype 4A (strain DSM 15465 / Z2491): carB (Q9JW02; by sequence model)
- Neisseria meningitidis serogroup B (strain ATCC BAA-335 / MC58): carB (Q9JXW8; by sequence model)
- Nostoc sp. (strain PCC 7120 / SAG 25.82 / UTEX 2576): carB (Q8YQL2; by sequence model)
- Oenococcus oeni (strain ATCC BAA-331 / PSU-1): carB (Q04H29; by sequence model)
- Oryza sativa subsp. japonica (Rice): CARB (B9EXM2; by similarity)
- Paenarthrobacter aurescens (strain TC1): carB (A1R6Z3; by sequence model)
- Pasteurella multocida (strain Pm70): carB (Q9CKV0; by sequence model)
- Pediococcus pentosaceus (strain ATCC 25745 / CCUG 21536 / LMG 10740 / 183-1w): carB (Q03HB0; by sequence model)
- Pelotomaculum thermopropionicum (strain DSM 13744 / JCM 10971 / SI): carB (A5D508; by sequence model)
- Pseudarthrobacter chlorophenolicus (strain ATCC 700700 / DSM 12829 / CIP 107037 / JCM 12360 / KCTC 9906 / NCIMB 13794 / A6) (Arthrobacter chlorophenolicus): carB (B8H8U5; by sequence model)
- Pseudomonas aeruginosa (strain ATCC 15692 / DSM 22644 / CIP 104116 / JCM 14847 / LMG 12228 / 1C / PRS 101 / PAO1): carB (P38100; by sequence model)
- Pseudomonas putida (strain ATCC 47054 / DSM 6125 / CFBP 8728 / NCIMB 11950 / KT2440): carB (Q88DU6; by sequence model)
- Pseudomonas syringae pv. tomato (strain ATCC BAA-871 / DC3000): carB (Q87WP4; by sequence model)
- Pseudothermotoga lettingae (strain ATCC BAA-301 / DSM 14385 / NBRC 107922 / TMO) (Thermotoga lettingae): carB (A8F453; by sequence model)
- Pyrobaculum aerophilum (strain ATCC 51768 / DSM 7523 / JCM 9630 / CIP 104966 / NBRC 100827 / IM2): carB (Q8ZY48; by sequence model)
- Pyrococcus furiosus (strain ATCC 43587 / DSM 3638 / JCM 8422 / Vc1): carB (Q8U085; by sequence model)
- Ralstonia nicotianae (strain ATCC BAA-1114 / GMI1000) (Ralstonia solanacearum): carB (Q8XZ83; by sequence model)
- Renibacterium salmoninarum (strain ATCC 33209 / DSM 20767 / JCM 11484 / NBRC 15589 / NCIMB 2235): carB (A9WSA8; by sequence model)
- Rhizobium meliloti (strain 1021) (Ensifer meliloti) (Sinorhizobium meliloti): carB (Q92PZ4; by sequence model)
- Rhodopirellula baltica (strain DSM 10527 / NCIMB 13988 / SH1): carB (Q7UJ58; by sequence model)
- Rubrobacter xylanophilus (strain DSM 9941 / JCM 11954 / NBRC 16129 / PRD-1): carB (Q1AVY9; by sequence model)
- Saccharolobus islandicus (strain L.S.2.15 / Lassen #1) (Sulfolobus islandicus): carB (C3MQE3; by sequence model)
- Saccharolobus islandicus (strain M.14.25 / Kamchatka #1) (Sulfolobus islandicus): carB (C3MW21; by sequence model)
- Saccharolobus islandicus (strain M.16.27) (Sulfolobus islandicus): carB (C3N664; by sequence model)
- Saccharolobus islandicus (strain M.16.4 / Kamchatka #3) (Sulfolobus islandicus): carB (C4KHM7; by sequence model)
- Saccharolobus islandicus (strain Y.G.57.14 / Yellowstone #1) (Sulfolobus islandicus): carB (C3NEM0; by sequence model)
- Saccharolobus islandicus (strain Y.N.15.51 / Yellowstone #2) (Sulfolobus islandicus): carB (C3NH23; by sequence model)
- Saccharolobus solfataricus (strain ATCC 35092 / DSM 1617 / JCM 11322 / P2) (Sulfolobus solfataricus): carB (Q59969; by sequence model)
- Salmonella typhi: carB (Q8Z9L7; by sequence model)
- Salmonella typhimurium (strain LT2 / SGSC1412 / ATCC 700720): carB (P14846; by sequence model)
- Schizosaccharomyces pombe (strain 972 / ATCC 24843) (Fission yeast): arg4 (O94313; by similarity); ura1 (Q09794; curator inference; PMID:8590465)
- Shigella flexneri: carB (P63738; by sequence model)
- Squalus acanthias (Spiny dogfish): CAD (Q91437; by similarity)
- Staphylococcus aureus (strain COL): carB (Q5HGM9; by sequence model)
- Staphylococcus aureus (strain JH1): carB (A6U122; by sequence model)
- Staphylococcus aureus (strain JH9): carB (A5IS88; by sequence model)
- Staphylococcus aureus (strain MRSA252): carB (Q6GHN2; by sequence model)
- Staphylococcus aureus (strain MSSA476): carB (Q6GA10; by sequence model)
- Staphylococcus aureus (strain MW2): carB (P58940; by sequence model)
- Staphylococcus aureus (strain Mu3 / ATCC 700698): carB (A7X1F4; by sequence model)
- Staphylococcus aureus (strain Mu50 / ATCC 700699): carB (P63739; by sequence model)
- Staphylococcus aureus (strain N315): carB (P63740; by sequence model)
- Staphylococcus aureus (strain NCTC 8325 / PS 47): carB (Q2FZ72; by sequence model)
- Staphylococcus aureus (strain Newman): carB (A6QGA4; by sequence model)
- Staphylococcus aureus (strain USA300 / TCH1516): carB (A8Z3P0; by sequence model)
- Staphylococcus aureus (strain USA300): carB (Q2FHN5; by sequence model)
- Staphylococcus aureus (strain bovine RF122 / ET3-1): carB (Q2YXG5; by sequence model)
- Staphylococcus carnosus (strain TM300): carB (B9DPN2; by sequence model)
- Staphylococcus epidermidis (strain ATCC 12228 / FDA PCI 1200): carB (Q8CPJ4; by sequence model)
- Staphylococcus epidermidis (strain ATCC 35984 / DSM 28319 / BCRC 17069 / CCUG 31568 / BM 3577 / RP62A): carB (Q5HPY8; by sequence model)
- Staphylococcus haemolyticus (strain JCSC1435): carB (Q4L5Q5; by sequence model)
- Staphylococcus saprophyticus subsp. saprophyticus (strain ATCC 15305 / DSM 20229 / NCIMB 8711 / NCTC 7292 / S-41): carB (Q49WY4; by sequence model)
- Streptococcus agalactiae serotype III (strain NEM316): carB (Q8E5F5; by sequence model)
- Streptococcus agalactiae serotype Ia (strain ATCC 27591 / A909 / CDC SS700): carB (Q3K150; by sequence model)
- Streptococcus agalactiae serotype V (strain ATCC BAA-611 / 2603 V/R): carB (Q8DZQ7; by sequence model)
- Streptococcus equi subsp. equi (strain 4047): carB (C0M756; by sequence model)
- Streptococcus equi subsp. zooepidemicus (strain H70): carB (C0MEH1; by sequence model)
- Streptococcus gordonii (strain Challis / ATCC 35105 / BCRC 15272 / CH1 / DL1 / V288): carB (A8AX83; by sequence model)
- Streptococcus mutans serotype c (strain ATCC 700610 / UA159): carB (Q8DUP3; by sequence model)
- Streptococcus pneumoniae (strain 70585): carB (C1C7Q3; by sequence model)
- Streptococcus pneumoniae (strain ATCC 700669 / Spain 23F-1): carB (B8ZJT9; by sequence model)
- Streptococcus pneumoniae (strain ATCC BAA-255 / R6): carB (Q8CWR0; by sequence model)
- Streptococcus pneumoniae (strain CGSP14): carB (B2IQ67; by sequence model)
- Streptococcus pneumoniae (strain Hungary19A-6): carB (B1IC65; by sequence model)
- Streptococcus pneumoniae (strain JJA): carB (C1CEM9; by sequence model)
- Streptococcus pneumoniae (strain P1031): carB (C1CL09; by sequence model)
- Streptococcus pneumoniae (strain Taiwan19F-14): carB (C1CR31; by sequence model)
- Streptococcus pneumoniae serotype 19F (strain G54): carB (B5E512; by sequence model)
- Streptococcus pneumoniae serotype 2 (strain D39 / NCTC 7466): carB (Q04K48; by sequence model)
- Streptococcus pneumoniae serotype 4 (strain ATCC BAA-334 / TIGR4): carB (Q97QE4; by sequence model)
- Streptococcus pyogenes serotype M1: carB (Q9A0C6; by sequence model)
- Streptococcus pyogenes serotype M18 (strain MGAS8232): carB (P58941; by sequence model)
- Streptococcus pyogenes serotype M3 (strain ATCC BAA-595 / MGAS315): carB (P0DA14; by sequence model)
- Streptococcus pyogenes serotype M3 (strain SSI-1): carB (P0DA15; by sequence model)
- Streptococcus pyogenes serotype M49 (strain NZ131): carB (B5XKW2; by sequence model)
- Streptococcus pyogenes serotype M5 (strain Manfredo): carB (A2RF60; by sequence model)
- Streptococcus pyogenes serotype M6 (strain ATCC BAA-946 / MGAS10394): carB (Q5XCR6; by sequence model)
- Streptococcus sanguinis (strain SK36): carB (A3CNI5; by sequence model)
- Streptococcus thermophilus (strain ATCC BAA-250 / LMG 18311): carB (Q5M5F6; by sequence model)
- Streptococcus thermophilus (strain ATCC BAA-491 / LMD-9): carB (Q03LT8; by sequence model)
- Streptococcus thermophilus (strain CNRZ 1066): carB (Q5M0W9; by sequence model)
- Streptococcus uberis (strain ATCC BAA-854 / 0140J): carB (B9DRV7; by sequence model)
- Streptomyces avermitilis (strain ATCC 31267 / DSM 46492 / JCM 5070 / NBRC 14893 / NCIMB 12804 / NRRL 8165 / MA-4680): carB (Q827Q7; by sequence model)
- Streptomyces coelicolor (strain ATCC BAA-471 / A3(2) / M145): carB (Q9KXR6; by sequence model)
- Streptomyces griseus subsp. griseus (strain JCM 4626 / CBS 651.72 / NBRC 13350 / KCC S-0626 / ISP 5235): carB (B1W463; by sequence model)
- Sulfolobus acidocaldarius (strain ATCC 33909 / DSM 639 / JCM 8929 / NBRC 15157 / NCIMB 11770): carB (Q4J8E8; by sequence model)
- Sulfurisphaera tokodaii (strain DSM 16993 / JCM 10545 / NBRC 100140 / 7) (Sulfolobus tokodaii): carB (Q970U7; by sequence model)
- Symbiobacterium thermophilum (strain DSM 24528 / JCM 14929 / IAM 14863 / T): carB (Q67Q54; by sequence model)
- Synechocystis sp. (strain ATCC 27184 / PCC 6803 / Kazusa): carB (Q55756; by sequence model)
- Thermoanaerobacter pseudethanolicus (strain ATCC 33223 / 39E) (Clostridium thermohydrosulfuricum): carB (B0KBW4; by sequence model)
- Thermoanaerobacter sp. (strain X514): carB (B0K4D7; by sequence model)
- Thermomicrobium roseum (strain ATCC 27502 / DSM 5159 / P-2): carB (B9KXM5; by sequence model)
- Thermoplasma acidophilum (strain ATCC 25905 / DSM 1728 / JCM 9062 / NBRC 15155 / AMRC-C165): carB (Q9HK17; by sequence model)
- Thermoplasma volcanium (strain ATCC 51530 / DSM 4299 / JCM 9571 / NBRC 15438 / GSS1): carB (Q97AJ3; by sequence model)
- Thermotoga maritima (strain ATCC 43589 / DSM 3109 / JCM 10099 / NBRC 100826 / MSB8): carB (Q9WZ27; by sequence model)
- Thermotoga neapolitana (strain ATCC 49049 / DSM 4359 / NBRC 107923 / NS-E): carB (B9KB91; by sequence model)
- Thermotoga petrophila (strain ATCC BAA-488 / DSM 13995 / JCM 10881 / RKU-1): carB (A5IJL8; by sequence model)
- Thermotoga sp. (strain RQ2): carB (B1L8T8; by sequence model)
- Thermus thermophilus (strain ATCC 27634 / DSM 579 / HB8): carB (Q5SKN1; by sequence model)
- Thermus thermophilus (strain ATCC BAA-163 / DSM 7039 / HB27): carB (P96495; by sequence model)
- Vibrio cholerae serotype O1 (strain ATCC 39315 / El Tor Inaba N16961): carB (Q9KPH9; by sequence model)
- Vibrio parahaemolyticus serotype O3:K6 (strain RIMD 2210633): carB (Q87SF3; by sequence model)
- Vibrio vulnificus (strain CMCP6): carB (Q8DEM2; by sequence model)
- Vibrio vulnificus (strain YJ016): carB (Q7MNU0; by sequence model)
- Xanthomonas campestris pv. campestris (strain ATCC 33913 / DSM 3586 / NCPPB 528 / LMG 568 / P 25): carB (P58943; by sequence model)
- Xanthomonas citri pv. citri (strain 306): carB (P58942; by sequence model)
- Xylella fastidiosa (strain 9a5c): carB (Q9PEC1; by sequence model)
- Xylella fastidiosa (strain Temecula1 / ATCC 700964): carB (Q87EB8; by sequence model)
- Yersinia pestis: carB (Q8ZIL4; by sequence model)
- Zymomonas mobilis subsp. mobilis (strain ATCC 31821 / ZM4 / CP4): carB (O50236; by sequence model)

Literature: PMID:13563449, PMID:24813853, PMID:13790558, PMID:26151989, PMID:14213379, PMID:23649895, PMID:6249820

Enzyme classification: EC 6.3.4.16, carbamoyl-phosphate synthase (ammonia)
Gene Ontology function: GO:0004087 carbamoyl-phosphate synthase (ammonia) activity
Cross-references: Reactome R-HSA-70555.7; MetaCyc RXN-13202; KEGG R07641
Comment: Multi-step reaction: RHEA:46744 + RHEA:46748 + RHEA:30755
Rhea entry RHEA:18029.
